TELO2+TTI1
Organism: Homo sapiens
Identifier: complex of O43156_Q9Y4R8

Regulation collected from pathway and interaction resources:
1. Binding partners, no direction known: ATM [SPIKE; PMID 20810650]; PRKDC [SPIKE; PMID 20810650]

Intercellular roles and location: intracellular